Relations of Homo sapiens SLC2A3 in Comparative Toxicogenomics Database, through Pathway Commons
Gene-to-gene relations here were derived automatically, often by joining two papers through a shared chemical. They need not mean that one gene acts on the other.

SLC2A3 has its expression controlled by CTNNBIP1 [PMID 34900531]; HIF1A [PMID 9436976, 17442736]; INS [PMID 28951307]; NOG [PMID 27188386]; PPIF [PMID 31874198]; ST6GAL1 [PMID 29475939]; TGFB1 [PMID 30165855].
SLC2A3 is affected by (-)-demecolcine [PMID 23649840]; (-)-epigallocatechin 3-gallate [PMID 22079256, 31857147]; 1,4-phenylenediamine [PMID 19371601]; 1-[(4-chlorophenyl)-phenylmethyl]-4-methylpiperazine [PMID 15342952]; 1-chloro-2,4-dinitrobenzene [PMID 17374397, 19371601]; 1-fluoro-2,4-dinitrobenzene [PMID 21362464]; 17beta-estradiol [PMID 20106945, 21632981, 30165855]; 17beta-hydroxy-5alpha-androstan-3-one [PMID 29581250]; 2,3,7,8-tetrachlorodibenzodioxine [PMID 16704738, 20106945, 21632981, 33387578]; 4-(ethoxymethylene)-2-phenyloxazol-5-one [PMID 17374397]; Acetylglucosamine [PMID 18047607]; Archazolid B [PMID 25218289]; Arsenic [PMID 32525701]; Arsenic Trioxide [PMID 22521957, 25258189]; BKM120 [PMID 36139627]; Citalopram [PMID 17567588]; Citalopram analog [PMID 17567588]; Copper [PMID 25167922]; Galactose [PMID 8457197]; Glucose [PMID 8457197, 28951307]; Lactic Acid [PMID 30851411]; Maltose [PMID 8457197]; N(alpha)-methyl-L-tryptophan [PMID 31054353]; N-acetyl-L-cysteine [PMID 31857147]; Rosiglitazone [PMID 20847119].
SLC2A3 is affected by S-(1,2-dichlorovinyl)-L-cysteine [PMID 35811015]; Yessotoxin [PMID 30679557]; Zinc deficiency [PMID 18593933]; aflatoxin B1 [PMID 30157460]; aldehyde [PMID 25014914]; all-trans-retinoic acid [PMID 16054129, 16168501, 33167477]; amiodarone [PMID 15342952, 17567588, 29248575]; amitriptyline [PMID 15342952, 17175557, 17567588]; ampicillin [PMID 21632981]; antimonite [PMID 32076005]; apigenin [PMID 20153296, 37437745]; avobenzone [PMID 31016361]; benzo[a]pyrene [PMID 20106945, 21632981, 26238291, 30157460]; benzo[e]pyrene [PMID 30157460]; benzoates [PMID 29472718]; bis(2-ethylhexyl) phthalate [PMID 31163220]; bisphenol A [PMID 24909818, 26063408, 30903817, 31601247, 37080528]; bortezomib [PMID 20977926]; bruceine D [PMID 34900531]; butanal [PMID 26079696]; cadmium atom [PMID 21120746]; cadmium dichloride [PMID 12634122, 26314618, 27984135]; caffeine [PMID 25486098, 35688186]; calcitriol [PMID 21592394]; cannabidiol [PMID 31518892].
SLC2A3 is affected by carbamazepine [PMID 25979313]; chlorpromazine [PMID 15342952]; cisplatin [PMID 27594783]; clomipramine [PMID 15342952, 17175557]; clozapine [PMID 15342952]; cobalt dichloride [PMID 19320972, 19376846]; crocidolite asbestos [PMID 25351596]; cyclosporin A [PMID 20106945, 21632981, 25562108]; cytochalasin B [PMID 8457197]; diallyl trisulfide [PMID 34995734]; dichromium trioxide [PMID 12634122]; dioxygen [PMID 17442736, 20042640, 20153296, 20880076, 23307114, 26516004 and 2 more]; divanadium pentaoxide [PMID 17459161]; dorsomorphin [PMID 27188386]; doxepin [PMID 17567588]; doxorubicin [PMID 29803840]; entinostat [PMID 26272509, 27188386]; eugenol [PMID 17374397]; fisetin [PMID 20153296]; flecainide [PMID 15342952, 17175557]; fluoxetine [PMID 15342952, 17567588]; formaldehyde [PMID 27664576]; gemcitabine [PMID 17039268]; imipramine [PMID 15342952, 17567588]; ketoconazole [PMID 15342952, 17567588].
SLC2A3 is affected by kynurenic acid [PMID 28951307]; lead diacetate [PMID 12634122]; lead(0) [PMID 31874198, 34508822]; lipopolysaccharide [PMID 21362464, 35811015]; loratadine [PMID 15342952, 17567588]; luteolin [PMID 20153296]; mercury dibromide [PMID 26272509, 27188386]; methapyrilene [PMID 30157460]; methotrexate [PMID 24449571]; methylmercury chloride [PMID 23179753, 26272509, 27188386, 28001369]; nickel atom [PMID 24768652, 25583101]; nickel dichloride [PMID 17312168]; nickel sulfate [PMID 16780908, 17374397]; niclosamide [PMID 22576131, 36318118]; organoselenium compound [PMID 25167922]; oxaliplatin [PMID 17762391]; p-chloromercuribenzoic acid [PMID 26272509, 27188386]; panobinostat [PMID 26272509, 27188386]; paracetamol [PMID 17175557, 18544908, 21420995, 33387578]; pentamidine [PMID 15342952]; pentanal [PMID 26079696]; perfluorooctanoic acid [PMID 26879310]; perhexiline [PMID 15342952, 17175557]; phenylmercury acetate [PMID 26272509, 27188386]; pioglitazone [PMID 20847119].
SLC2A3 is affected by potassium chromate [PMID 22079256]; quercetin [PMID 21632981]; quinidine [PMID 15342952, 17567588]; raloxifene hydrochloride [PMID 14699072]; resorcinol [PMID 22623647]; rotenone [PMID 36586010]; sertraline [PMID 15342952, 17567588]; silicon dioxide [PMID 25351596, 28425640, 29341224]; silver molecular entity [PMID 29703973]; sodium arsenite [PMID 12634122, 26876454, 29301061, 34032870, 37682722]; sotalol [PMID 15342952]; sotorasib [PMID 36139627]; sulforaphane [PMID 26833863]; sunitinib [PMID 31533062]; tamoxifen [PMID 14699072, 15342952, 17567588]; tert-butyl hydroperoxide [PMID 20847119]; testosterone [PMID 20403060, 21592394]; thimerosal [PMID 27188386]; thioridazine [PMID 15342952]; torcetrapib [PMID 23228038]; torkinib [PMID 30679557]; trametinib [PMID 36139627]; tributylstannane [PMID 19371601]; trichostatin A [PMID 24935251, 26272509, 27188386, 28542535]; triclosan [PMID 30510588].
SLC2A3 is affected by troglitazone [PMID 20847119]; uranium atom [PMID 15672453]; urethane [PMID 28818685]; valproic acid [PMID 23179753, 24383497, 24935251, 26272509, 27188386, 28001369]; vandetanib [PMID 16052530]; vorinostat [PMID 26272509, 27188386]; zidovudine [PMID 24292225].